Chlorpyrifos (part 5 of 8)
Rattus norvegicus, Comparative Toxicogenomics Database, MeSH D004390

- [Chlorpyrifos co-treated with iprodione] results in decreased expression of TERT mRNA (PMID 34060014)
- [iprodione co-treated with Chlorpyrifos] results in decreased expression of TERT mRNA (PMID 33586219)
- [azoxystrobin co-treated with 2-chloro-N-(4-chlorobiphenyl-2-yl)nicotinamide co-treated with Chlorpyrifos co-treated with Glyphosate co-treated with imidacloprid co-treated with Thiabendazole] results in increased expression of TGDS mRNA (PMID 33854195)
- [azoxystrobin co-treated with 2-chloro-N-(4-chlorobiphenyl-2-yl)nicotinamide co-treated with Chlorpyrifos co-treated with Glyphosate co-treated with imidacloprid co-treated with Thiabendazole] results in decreased expression of TGFBI mRNA (PMID 33854195)
- acetovanillone analog inhibits the reaction [Chlorpyrifos results in decreased expression of TH protein] (PMID 29859868)
- Acetylcysteine inhibits the reaction [Chlorpyrifos results in decreased expression of TH protein] (PMID 22714038)
- [azoxystrobin co-treated with 2-chloro-N-(4-chlorobiphenyl-2-yl)nicotinamide co-treated with Chlorpyrifos co-treated with Glyphosate co-treated with imidacloprid co-treated with Thiabendazole] results in increased expression of TJAP1 mRNA (PMID 33854195)
- [Chlorpyrifos co-treated with Dietary Fats] results in decreased expression of TJP1 mRNA (PMID 34075131)
- [azoxystrobin co-treated with 2-chloro-N-(4-chlorobiphenyl-2-yl)nicotinamide co-treated with Chlorpyrifos co-treated with Glyphosate co-treated with imidacloprid co-treated with Thiabendazole] results in decreased expression of TKT mRNA (PMID 33854195)
- Chlorpyrifos promotes the reaction [Lipopolysaccharides results in increased expression of TLR4 protein] (PMID 30236991)
- Hydrogen inhibits the reaction [Chlorpyrifos promotes the reaction [Lipopolysaccharides results in increased expression of TLR4 protein]] (PMID 30236991)
- [azoxystrobin co-treated with 2-chloro-N-(4-chlorobiphenyl-2-yl)nicotinamide co-treated with Chlorpyrifos co-treated with Glyphosate co-treated with imidacloprid co-treated with Thiabendazole] results in decreased expression of TMBIM6 mRNA (PMID 33854195)
- [azoxystrobin co-treated with 2-chloro-N-(4-chlorobiphenyl-2-yl)nicotinamide co-treated with Chlorpyrifos co-treated with Glyphosate co-treated with imidacloprid co-treated with Thiabendazole] results in increased expression of TMEM268 mRNA (PMID 33854195)
- [azoxystrobin co-treated with 2-chloro-N-(4-chlorobiphenyl-2-yl)nicotinamide co-treated with Chlorpyrifos co-treated with Glyphosate co-treated with imidacloprid co-treated with Thiabendazole] results in decreased expression of TMT1B mRNA (PMID 33854195)
- 3-(indol-3-yl)propionic acid inhibits the reaction [Chlorpyrifos results in increased expression of TNF protein] (PMID 34678318)
- Dietary Fats inhibits the reaction [Chlorpyrifos results in increased secretion of TNF protein] (PMID 31400786)
- Eugenol inhibits the reaction [Chlorpyrifos results in increased expression of TNF protein] (PMID 32096903)
- Farnesol inhibits the reaction [Chlorpyrifos results in increased expression of TNF mRNA] (PMID 38849050)
- Farnesol inhibits the reaction [Chlorpyrifos results in increased expression of TNF protein] (PMID 38849050)
- gingerol inhibits the reaction [Chlorpyrifos results in increased expression of TNF protein] (PMID 28373059)
- Glycyrrhizic Acid inhibits the reaction [Chlorpyrifos results in increased expression of TNF mRNA] (PMID 26524701)
- Glycyrrhizic Acid inhibits the reaction [Chlorpyrifos results in increased expression of TNF protein] (PMID 26524701)
- Hesperidin inhibits the reaction [Chlorpyrifos results in increased expression of TNF protein] (PMID 33908150)
- Metformin inhibits the reaction [Chlorpyrifos results in increased expression of TNF protein] (PMID 35448458)
- Plant Extracts inhibits the reaction [Chlorpyrifos results in increased expression of TNF mRNA] (PMID 31823260)
- Plant Extracts inhibits the reaction [Chlorpyrifos results in increased expression of TNF protein] (PMID 31823260)
- [azoxystrobin co-treated with 2-chloro-N-(4-chlorobiphenyl-2-yl)nicotinamide co-treated with Chlorpyrifos co-treated with Glyphosate co-treated with imidacloprid co-treated with Thiabendazole] results in increased expression of TNFAIP2 mRNA (PMID 33854195)
- [azoxystrobin co-treated with 2-chloro-N-(4-chlorobiphenyl-2-yl)nicotinamide co-treated with Chlorpyrifos co-treated with Glyphosate co-treated with imidacloprid co-treated with Thiabendazole] results in decreased expression of TOR3A mRNA (PMID 33854195)
- [azoxystrobin co-treated with 2-chloro-N-(4-chlorobiphenyl-2-yl)nicotinamide co-treated with Chlorpyrifos co-treated with Glyphosate co-treated with imidacloprid co-treated with Thiabendazole] results in increased expression of TRAF3IP2 mRNA (PMID 33854195)
- [azoxystrobin co-treated with 2-chloro-N-(4-chlorobiphenyl-2-yl)nicotinamide co-treated with Chlorpyrifos co-treated with Glyphosate co-treated with imidacloprid co-treated with Thiabendazole] results in increased expression of TRAFD1 mRNA (PMID 33854195)
- [azoxystrobin co-treated with 2-chloro-N-(4-chlorobiphenyl-2-yl)nicotinamide co-treated with Chlorpyrifos co-treated with Glyphosate co-treated with imidacloprid co-treated with Thiabendazole] results in increased expression of TRIM34 mRNA (PMID 33854195)
- [azoxystrobin co-treated with 2-chloro-N-(4-chlorobiphenyl-2-yl)nicotinamide co-treated with Chlorpyrifos co-treated with Glyphosate co-treated with imidacloprid co-treated with Thiabendazole] results in decreased expression of TSC22D3 mRNA (PMID 33854195)
- [azoxystrobin co-treated with 2-chloro-N-(4-chlorobiphenyl-2-yl)nicotinamide co-treated with Chlorpyrifos co-treated with Glyphosate co-treated with imidacloprid co-treated with Thiabendazole] results in increased expression of UBA3 mRNA (PMID 33854195)
- [azoxystrobin co-treated with 2-chloro-N-(4-chlorobiphenyl-2-yl)nicotinamide co-treated with Chlorpyrifos co-treated with Glyphosate co-treated with imidacloprid co-treated with Thiabendazole] results in decreased expression of UBB mRNA (PMID 33854195)
- [azoxystrobin co-treated with 2-chloro-N-(4-chlorobiphenyl-2-yl)nicotinamide co-treated with Chlorpyrifos co-treated with Glyphosate co-treated with imidacloprid co-treated with Thiabendazole] results in decreased expression of UBC mRNA (PMID 33854195)
- [azoxystrobin co-treated with 2-chloro-N-(4-chlorobiphenyl-2-yl)nicotinamide co-treated with Chlorpyrifos co-treated with Glyphosate co-treated with imidacloprid co-treated with Thiabendazole] results in increased expression of UCKL1 mRNA (PMID 33854195)
- [azoxystrobin co-treated with 2-chloro-N-(4-chlorobiphenyl-2-yl)nicotinamide co-treated with Chlorpyrifos co-treated with Glyphosate co-treated with imidacloprid co-treated with Thiabendazole] results in decreased expression of UNC45A mRNA (PMID 33854195)
- [azoxystrobin co-treated with 2-chloro-N-(4-chlorobiphenyl-2-yl)nicotinamide co-treated with Chlorpyrifos co-treated with Glyphosate co-treated with imidacloprid co-treated with Thiabendazole] results in decreased expression of UOX mRNA (PMID 33854195)
- [azoxystrobin co-treated with 2-chloro-N-(4-chlorobiphenyl-2-yl)nicotinamide co-treated with Chlorpyrifos co-treated with Glyphosate co-treated with imidacloprid co-treated with Thiabendazole] results in decreased expression of USP2 mRNA (PMID 33854195)
- [azoxystrobin co-treated with 2-chloro-N-(4-chlorobiphenyl-2-yl)nicotinamide co-treated with Chlorpyrifos co-treated with Glyphosate co-treated with imidacloprid co-treated with Thiabendazole] results in increased expression of USP40 mRNA (PMID 33854195)
- [azoxystrobin co-treated with 2-chloro-N-(4-chlorobiphenyl-2-yl)nicotinamide co-treated with Chlorpyrifos co-treated with Glyphosate co-treated with imidacloprid co-treated with Thiabendazole] results in increased expression of VEGFA mRNA (PMID 33854195)
- [Hesperidin co-treated with Chlorpyrifos] results in increased expression of VEGFA protein (PMID 33908150)
- [azoxystrobin co-treated with 2-chloro-N-(4-chlorobiphenyl-2-yl)nicotinamide co-treated with Chlorpyrifos co-treated with Glyphosate co-treated with imidacloprid co-treated with Thiabendazole] results in decreased expression of VNN3 mRNA (PMID 33854195)
- [azoxystrobin co-treated with 2-chloro-N-(4-chlorobiphenyl-2-yl)nicotinamide co-treated with Chlorpyrifos co-treated with Glyphosate co-treated with imidacloprid co-treated with Thiabendazole] results in decreased expression of VTN mRNA (PMID 33854195)
- [azoxystrobin co-treated with 2-chloro-N-(4-chlorobiphenyl-2-yl)nicotinamide co-treated with Chlorpyrifos co-treated with Glyphosate co-treated with imidacloprid co-treated with Thiabendazole] results in decreased methylation of WDR11 gene (PMID 33854195)
- [azoxystrobin co-treated with 2-chloro-N-(4-chlorobiphenyl-2-yl)nicotinamide co-treated with Chlorpyrifos co-treated with Glyphosate co-treated with imidacloprid co-treated with Thiabendazole] results in decreased expression of WEE1 mRNA (PMID 33854195)
- [azoxystrobin co-treated with 2-chloro-N-(4-chlorobiphenyl-2-yl)nicotinamide co-treated with Chlorpyrifos co-treated with Glyphosate co-treated with imidacloprid co-treated with Thiabendazole] results in increased methylation of WFDC9 gene (PMID 33854195)
- [Chlorpyrifos co-treated with Dimethoate] results in decreased expression of WNT3A mRNA (PMID 39419344)
- [Chlorpyrifos co-treated with Dimethoate] results in decreased expression of WNT5A mRNA (PMID 39419344)
- [Chlorpyrifos co-treated with Dimethoate] results in decreased expression of WNT7A mRNA (PMID 39419344)
- 3-(indol-3-yl)propionic acid inhibits the reaction [Chlorpyrifos results in increased activity of XDH protein] (PMID 34678318)
- Chlorpyrifos inhibits the reaction [Propolis results in decreased activity of XDH protein modified form] (PMID 31400774)
- Chlorpyrifos inhibits the reaction [Propolis results in decreased expression of XDH mRNA] (PMID 31400774)
- Chlorpyrifos promotes the reaction [Streptozocin results in increased expression of XDH mRNA] (PMID 31400774)
- [Propolis co-treated with Chlorpyrifos co-treated with Streptozocin] results in increased activity of XDH protein modified form (PMID 31400774)
- [Propolis co-treated with Chlorpyrifos co-treated with Streptozocin] results in increased expression of XDH mRNA (PMID 31400774)
- Propolis inhibits the reaction [Chlorpyrifos results in increased activity of XDH protein modified form] (PMID 31400774)
- Propolis inhibits the reaction [Chlorpyrifos results in increased expression of XDH mRNA] (PMID 31400774)
- Propolis inhibits the reaction [[Streptozocin co-treated with Chlorpyrifos] results in increased activity of XDH protein modified form] (PMID 31400774)
- Propolis inhibits the reaction [[Streptozocin co-treated with Chlorpyrifos] results in increased expression of XDH mRNA] (PMID 31400774)
- [Streptozocin co-treated with Chlorpyrifos] inhibits the reaction [Propolis results in decreased activity of XDH protein modified form] (PMID 31400774)
- [Streptozocin co-treated with Chlorpyrifos] inhibits the reaction [Propolis results in decreased expression of XDH mRNA] (PMID 31400774)
- [Streptozocin co-treated with Chlorpyrifos] results in increased activity of XDH protein modified form (PMID 31400774)
- [Streptozocin co-treated with Chlorpyrifos] results in increased expression of XDH mRNA (PMID 31400774)
- Streptozocin promotes the reaction [Chlorpyrifos results in increased activity of XDH protein modified form] (PMID 31400774)
- Streptozocin promotes the reaction [Chlorpyrifos results in increased expression of XDH mRNA] (PMID 31400774)
- [azoxystrobin co-treated with 2-chloro-N-(4-chlorobiphenyl-2-yl)nicotinamide co-treated with Chlorpyrifos co-treated with Glyphosate co-treated with imidacloprid co-treated with Thiabendazole] results in decreased methylation of YOD1 gene (PMID 33854195)
- [azoxystrobin co-treated with 2-chloro-N-(4-chlorobiphenyl-2-yl)nicotinamide co-treated with Chlorpyrifos co-treated with Glyphosate co-treated with imidacloprid co-treated with Thiabendazole] results in increased expression of ZFC3H1 mRNA (PMID 33854195)
- [azoxystrobin co-treated with 2-chloro-N-(4-chlorobiphenyl-2-yl)nicotinamide co-treated with Chlorpyrifos co-treated with Glyphosate co-treated with imidacloprid co-treated with Thiabendazole] results in increased expression of ZFP280D mRNA (PMID 33854195)
- [Chlorpyrifos co-treated with Ethylenethiourea] results in decreased expression of ZFP362 mRNA (PMID 27905518)
- [azoxystrobin co-treated with 2-chloro-N-(4-chlorobiphenyl-2-yl)nicotinamide co-treated with Chlorpyrifos co-treated with Glyphosate co-treated with imidacloprid co-treated with Thiabendazole] results in increased expression of ZFP36L2 mRNA (PMID 33854195)
- [azoxystrobin co-treated with 2-chloro-N-(4-chlorobiphenyl-2-yl)nicotinamide co-treated with Chlorpyrifos co-treated with Glyphosate co-treated with imidacloprid co-treated with Thiabendazole] results in increased expression of ZFP422 mRNA (PMID 33854195)
- [azoxystrobin co-treated with 2-chloro-N-(4-chlorobiphenyl-2-yl)nicotinamide co-treated with Chlorpyrifos co-treated with Glyphosate co-treated with imidacloprid co-treated with Thiabendazole] results in increased expression of ZFP455 mRNA (PMID 33854195)
- [azoxystrobin co-treated with 2-chloro-N-(4-chlorobiphenyl-2-yl)nicotinamide co-treated with Chlorpyrifos co-treated with Glyphosate co-treated with imidacloprid co-treated with Thiabendazole] results in increased expression of ZFP598 mRNA (PMID 33854195)
- [azoxystrobin co-treated with 2-chloro-N-(4-chlorobiphenyl-2-yl)nicotinamide co-treated with Chlorpyrifos co-treated with Glyphosate co-treated with imidacloprid co-treated with Thiabendazole] results in increased expression of ZMYM3 mRNA (PMID 33854195)
- [azoxystrobin co-treated with 2-chloro-N-(4-chlorobiphenyl-2-yl)nicotinamide co-treated with Chlorpyrifos co-treated with Glyphosate co-treated with imidacloprid co-treated with Thiabendazole] results in increased expression of ZMYM6 mRNA (PMID 33854195)
- [azoxystrobin co-treated with 2-chloro-N-(4-chlorobiphenyl-2-yl)nicotinamide co-treated with Chlorpyrifos co-treated with Glyphosate co-treated with imidacloprid co-treated with Thiabendazole] results in increased expression of ZRANB2 mRNA (PMID 33854195)

Effects on cell and tissue processes:
- Chlorpyrifos results in decreased acetylcholinesterase activity, in Cerebellum (PMID 29939342)
- Chlorpyrifos results in decreased acetylcholinesterase activity, in Blood (PMID 29939342)
- Chlorpyrifos results in decreased acetylcholinesterase activity, in Trachea (PMID 29939342)
- Chlorpyrifos results in decreased acetylcholinesterase activity, in Lung (PMID 29939342)
- 3-(indol-3-yl)propionic acid inhibits the reaction [Chlorpyrifos results in decreased acid phosphatase activity], in Testis (PMID 34678318)
- Chlorpyrifos results in decreased acid phosphatase activity, in Testis (PMID 34678318)
- Chlorpyrifos affects adrenergic receptor activity, in Cerebellum (PMID 26419632)
- Chlorpyrifos results in increased adrenergic receptor activity, in Cerebral Cortex (PMID 26419632)
- Dexamethasone inhibits the reaction [Chlorpyrifos results in increased adrenergic receptor activity], in Cerebral Cortex (PMID 26419632)
- Dexamethasone promotes the reaction [Chlorpyrifos affects adrenergic receptor activity], in Cerebellum (PMID 26419632)
- Nicotine promotes the reaction [Chlorpyrifos affects adrenergic receptor activity], in Cerebellum (PMID 26419632)
- Chlorpyrifos affects adult locomotory behavior (PMID 30267645)
- diphenyldiselenide inhibits the reaction [Chlorpyrifos affects adult locomotory behavior] (PMID 30267645)
- 3-(indol-3-yl)propionic acid inhibits the reaction [Chlorpyrifos results in decreased alkaline phosphatase activity], in Testis (PMID 34678318)
- Chlorpyrifos results in decreased alkaline phosphatase activity, in Testis (PMID 34678318)
- Chlorpyrifos results in increased alkaline phosphatase activity, in Serum (PMID 33908150)
- Hesperidin inhibits the reaction [Chlorpyrifos results in increased alkaline phosphatase activity], in Serum (PMID 33908150)
- [Chlorpyrifos co-treated with Cadmium] affects amino acid biosynthetic process, in Liver (PMID 28433638)
- Chlorpyrifos results in decreased apoptotic chromosome condensation, in Hippocampus, Neurons (PMID 31981688)
- Chlorpyrifos results in increased apoptotic chromosome condensation, in Seminal Vesicles (PMID 33586219)
- [iprodione co-treated with Chlorpyrifos] results in increased apoptotic chromosome condensation, in Seminal Vesicles (PMID 33586219)
- Chlorpyrifos results in increased apoptotic process, in PC12 Cells (PMID 30758894)
- Chlorpyrifos results in increased apoptotic process, in Liver (PMID 32096903)
- Chlorpyrifos results in increased apoptotic process, in CA3 Region, Hippocampal (PMID 30497708)
- Eugenol inhibits the reaction [Chlorpyrifos results in increased apoptotic process], in Liver (PMID 32096903)
- kaempferol inhibits the reaction [Chlorpyrifos results in increased apoptotic process], in CA3 Region, Hippocampal (PMID 30497708)
- Acetylcysteine inhibits the reaction [Chlorpyrifos results in decreased arylesterase activity], in Serum (PMID 34425170)
- Chlorpyrifos results in decreased arylesterase activity, in Serum (PMID 34425170)
- Acetylcysteine inhibits the reaction [Chlorpyrifos results in decreased ATP hydrolysis activity], in Serum (PMID 34425170)
- [Chlorpyrifos co-treated with cypermethrin] results in decreased ATP hydrolysis activity, in Brain (PMID 32006337)
- Chlorpyrifos results in decreased ATP hydrolysis activity, in Serum (PMID 34425170)
- Chlorpyrifos affects ATP metabolic process, in Fetus, Mesencephalon, Dopaminergic Neurons, Cell Line, Transformed (PMID 29859868)
- Chlorpyrifos affects ATP metabolic process, in Brain (PMID 35448458)
- [Chlorpyrifos affects ATP metabolic process] which affects the abundance of Adenosine Triphosphate, in Brain (PMID 35448458)
- [Chlorpyrifos affects ATP metabolic process] which results in decreased abundance of Adenosine Triphosphate, in Fetus, Mesencephalon, Dopaminergic Neurons, Cell Line, Transformed (PMID 29859868)
- Metformin affects the reaction [[Chlorpyrifos affects ATP metabolic process] which affects the abundance of Adenosine Triphosphate], in Brain (PMID 35448458)
- STAT1 protein affects the reaction [[Chlorpyrifos affects ATP metabolic process] which results in decreased abundance of Adenosine Triphosphate], in Fetus, Mesencephalon, Dopaminergic Neurons, Cell Line, Transformed (PMID 29859868)
- Chlorpyrifos results in decreased axo-dendritic transport, in Superior Colliculi (PMID 25614231)
- Chlorpyrifos results in decreased axo-dendritic transport, in Optic Nerve (PMID 25614231)
- Chlorpyrifos results in decreased axon extension, in Embryo, Mammalian, Sensory Receptor Cells (PMID 18076960)
- Chlorpyrifos affects behavioral response to ethanol (PMID 24849677)
- [Pyridostigmine Bromide co-treated with Permethrin co-treated with Chlorpyrifos] results in increased behavioral response to pain, in Body Regions (PMID 26409647)
- Berberine inhibits the reaction [Chlorpyrifos results in decreased calcium-dependent ATPase activity], in Hippocampus (PMID 35439518)
- Chlorpyrifos results in decreased calcium-dependent ATPase activity, in Hippocampus (PMID 35439518)
- 1,1'-diheptyl-4,4'-bipyridinium inhibits the reaction [Chlorpyrifos affects calcium ion homeostasis], in Cerebral Cortex, Microsomes (PMID 30056177)
- Acetylcysteine inhibits the reaction [Chlorpyrifos affects calcium ion homeostasis], in Serum (PMID 34425170)
- Chlorpyrifos affects calcium ion homeostasis, in Cerebral Cortex, Microsomes (PMID 30056177)
- Chlorpyrifos affects calcium ion homeostasis, in Serum (PMID 34425170)
- Heparin inhibits the reaction [Chlorpyrifos affects calcium ion homeostasis], in Cerebral Cortex, Microsomes (PMID 30056177)
- Thapsigargin inhibits the reaction [Chlorpyrifos affects calcium ion homeostasis], in Cerebral Cortex, Microsomes (PMID 30056177)
- Chlorpyrifos results in decreased carboxylic ester hydrolase activity, in Hepatocytes, Cell Line, Transformed (PMID 35151815)
- Chlorpyrifos results in decreased carboxylic ester hydrolase activity, in Hepatocytes, Cells, Cultured (PMID 35151815)
- [Oleic Acid co-treated with Palmitic Acid] promotes the reaction [Chlorpyrifos results in decreased carboxylic ester hydrolase activity], in Hepatocytes, Cell Line, Transformed (PMID 35151815)
- Chlorpyrifos results in decreased cell division, in Erythrocytes (PMID 34425170)
- Chlorpyrifos inhibits the reaction [Lipopolysaccharides results in increased cell growth], in Astrocytes, Cells, Cultured (PMID 30236991)
- Chlorpyrifos results in decreased cell growth, in Astrocytes, Cells, Cultured (PMID 30236991)
- Chlorpyrifos inhibits the reaction [Lipopolysaccharides results in increased cell population proliferation], in Astrocytes, Cells, Cultured (PMID 30236991)
- Berberine inhibits the reaction [Chlorpyrifos results in decreased cell redox homeostasis], in Hippocampus (PMID 35439518)
- Chlorpyrifos results in decreased cell redox homeostasis, in Testis (PMID 31823260)
- Chlorpyrifos results in decreased cell redox homeostasis, in Hippocampus (PMID 35439518)
- Plant Extracts inhibits the reaction [Chlorpyrifos results in decreased cell redox homeostasis], in Testis (PMID 31823260)
- Chlorpyrifos affects cellular calcium ion homeostasis, in Brain, Cells, Cultured (PMID 26187449)
- 3-(indol-3-yl)propionic acid inhibits the reaction [Chlorpyrifos results in decreased cellular metabolic process], in Epididymis, Spermatozoa (PMID 34678318)
- Chlorpyrifos results in decreased cellular metabolic process, in PC12 Cells (PMID 30758894)
- Chlorpyrifos results in decreased cellular metabolic process, in Fetus, Mesencephalon, Dopaminergic Neurons, Cell Line, Transformed (PMID 29859868)
- Chlorpyrifos results in decreased cellular metabolic process, in Epididymis, Spermatozoa (PMID 34678318)
- Chlorpyrifos results in decreased cellular metabolic process, in Sertoli Cells, Cells, Cultured (PMID 34352351)
- Edaravone inhibits the reaction [Chlorpyrifos results in decreased cellular metabolic process], in PC12 Cells (PMID 30758894)
- NFE2L2 protein affects the reaction [Chlorpyrifos results in decreased cellular metabolic process], in PC12 Cells (PMID 30758894)
- NFE2L2 protein affects the reaction [Edaravone inhibits the reaction [Chlorpyrifos results in decreased cellular metabolic process]], in PC12 Cells (PMID 30758894)
- STAT1 protein affects the reaction [Chlorpyrifos results in decreased cellular metabolic process], in Fetus, Mesencephalon, Dopaminergic Neurons, Cell Line, Transformed (PMID 29859868)
- Chlorpyrifos results in decreased cellular respiration, in Fetus, Mesencephalon, Dopaminergic Neurons, Cell Line, Transformed (PMID 29859868)
- STAT1 protein affects the reaction [Chlorpyrifos results in decreased cellular respiration], in Fetus, Mesencephalon, Dopaminergic Neurons, Cell Line, Transformed (PMID 29859868)
- acetovanillone analog inhibits the reaction [Chlorpyrifos results in increased cellular response to DNA damage stimulus], in Fetus, Mesencephalon, Dopaminergic Neurons, Cell Line, Transformed (PMID 29859868)
- Acetylcysteine inhibits the reaction [Chlorpyrifos results in increased cellular response to DNA damage stimulus], in Fetus, Mesencephalon, Dopaminergic Neurons, Cell Line, Transformed (PMID 29859868)
- bafilomycin A promotes the reaction [Chlorpyrifos results in increased cellular response to DNA damage stimulus], in Fetus, Mesencephalon, Dopaminergic Neurons, Cell Line, Transformed (PMID 29859868)
- benzoylcarbonyl-aspartyl-glutamyl-valyl-aspartyl-fluoromethyl ketone inhibits the reaction [Chlorpyrifos results in increased cellular response to DNA damage stimulus], in Fetus, Mesencephalon, Dopaminergic Neurons, Cell Line, Transformed (PMID 29859868)
- benzyloxycarbonylvalyl-alanyl-aspartyl fluoromethyl ketone inhibits the reaction [Chlorpyrifos results in increased cellular response to DNA damage stimulus], in Fetus, Mesencephalon, Dopaminergic Neurons, Cell Line, Transformed (PMID 29859868)
- Chlorpyrifos results in increased cellular response to DNA damage stimulus, in Fetus, Mesencephalon, Dopaminergic Neurons, Cell Line, Transformed (PMID 29859868)
- Chlorpyrifos results in increased cellular response to DNA damage stimulus, in Kidney (PMID 33908150)
- Chlorpyrifos results in increased cellular response to DNA damage stimulus, in Hepatocytes (PMID 33908150)
- [Chlorpyrifos results in increased cellular response to DNA damage stimulus] which results in increased abundance of 8-Hydroxy-2'-Deoxyguanosine, in Kidney (PMID 33908150)
- [Chlorpyrifos results in increased cellular response to DNA damage stimulus] which results in increased abundance of 8-Hydroxy-2'-Deoxyguanosine, in Hepatocytes (PMID 33908150)
- Hesperidin inhibits the reaction [[Chlorpyrifos results in increased cellular response to DNA damage stimulus] which results in increased abundance of 8-Hydroxy-2'-Deoxyguanosine], in Kidney (PMID 33908150)
- Hesperidin inhibits the reaction [[Chlorpyrifos results in increased cellular response to DNA damage stimulus] which results in increased abundance of 8-Hydroxy-2'-Deoxyguanosine], in Hepatocytes (PMID 33908150)
- MAP1LC3B protein affects the reaction [Chlorpyrifos results in increased cellular response to DNA damage stimulus], in Fetus, Mesencephalon, Dopaminergic Neurons, Cell Line, Transformed (PMID 29859868)
- PRKCD protein affects the reaction [Chlorpyrifos results in increased cellular response to DNA damage stimulus], in Fetus, Mesencephalon, Dopaminergic Neurons, Cell Line, Transformed (PMID 29859868)
- Sirolimus inhibits the reaction [Chlorpyrifos results in increased cellular response to DNA damage stimulus], in Fetus, Mesencephalon, Dopaminergic Neurons, Cell Line, Transformed (PMID 29859868)
- STAT1 protein affects the reaction [Chlorpyrifos results in increased cellular response to DNA damage stimulus], in Fetus, Mesencephalon, Dopaminergic Neurons, Cell Line, Transformed (PMID 29859868)
- Chlorpyrifos inhibits the reaction [phenyl biguanide results in increased central nervous system control of baroreceptor feedback], in Cardiovascular System (PMID 29471072)
- Chlorpyrifos inhibits the reaction [[phenyl biguanide results in increased central nervous system control of baroreceptor feedback] which results in increased negative regulation of blood pressure], in Cardiovascular System (PMID 29471072)
- Chlorpyrifos inhibits the reaction [[phenyl biguanide results in increased central nervous system control of baroreceptor feedback] which results in increased negative regulation of heart rate], in Cardiovascular System (PMID 29471072)
- Chlorpyrifos promotes the reaction [Streptozocin results in decreased cholesterol homeostasis], in Plasma (PMID 31400774)
- Chlorpyrifos promotes the reaction [[Streptozocin results in decreased cholesterol homeostasis] which results in increased abundance of Cholesterol], in Plasma (PMID 31400774)
